Chang2011_MetabolicNetworkReconstruction_ChlamydomonasReinhardtii (BioModels MODEL1106200000): Methionine metabolism
Organism: Chlamydomonas reinhardtii
27 reactions and 23 genes.

1. adenosylhomocysteinase (ADSH)
   S-Adenosyl-L-homocysteine + H2O ⇌ Adenosine + L-Homocysteine  (cytosol)
   Genes: CRv4_Au5.s3.g11226.t1

2. adenosylhomocysteinase, mitochondria (ADSHm), EC 3.3.1.1
   S-Adenosyl-L-homocysteine + H2O ⇌ Adenosine + L-Homocysteine  (mitochondria)
   Genes: CRv4_Au5.s3.g11226.t1

3. 5-methyltetrahydropteroyltriglutamate---homocysteine S-methyltransferase (MS), EC 2.1.1.14
   H+ + L-Homocysteine + 5-Methyltetrahydropteroyltri-L-glutamate → Tetrahydropteroyltri-L-glutamate + L-Methionine  (mitochondria)
   Genes: CRv4_Au5.s3.g10761.t1

4. methionine adenosyltransferase, mitochondria (MATm), EC 2.5.1.6
   ATP + H2O + L-Methionine → S-Adenosyl-L-methionine + H+ + Phosphate + Diphosphate  (mitochondria)
   Genes: CRv4_Au5.s6.g12399.t1

5. O-acetyl-L-homoserine acetate-lyase (AHAL), EC 2.5.1.49
   O-Acetyl-L-homoserine + Reduced thioredoxin + Thiosulfate → Acetate + H+ + L-Homocysteine + HSO3- + Oxidized thioredoxin  (chloroplast)
   Genes: (CRv4_Au5.s60.g12367.t1 and CRv4_Au5.s10.g563.t1) or (CRv4_Au5.s60.g12367.t1 and CRv4_Au5.s14.g5492.t1) or (CRv4_Au5.s60.g12367.t1 and CRv4_Au5.s5.g12205.t1) or (CRv4_Au5.s60.g12367.t1 and CRv4_Au5.s5.g12205.t2) or (CRv4_Au5.s60.g12367.t1 and CRv4_Au5.s23.g9860.t1)

6. O-acetyl-L-homoserine:hydrogen sulfide S-(3-amino-3-carboxypropyl)transferase (AHHST), EC 2.5.1.49
   O-Acetyl-L-homoserine + Hydrogen sulfide → Acetate + L-Homocysteine  (chloroplast)
   Genes: CRv4_Au5.s60.g12367.t1

7. O-Acetyl-L-homoserine succinate-lyase (AHSL), EC 2.5.1.48
   O-Acetyl-L-homoserine + L-Cysteine → Acetate + L-Cystathionine + H+  (chloroplast)
   Genes: CRv4_Au5.s60.g12367.t1

8. cystathionine beta-lyase (CBL), EC 4.4.1.8
   L-Cystathionine + H2O → L-Homocysteine + Ammonium + Pyruvate  (chloroplast)
   Genes: CRv4_Au5.s16.g6444.t1

9. cystathione synthase (CYSTS), EC 4.2.1.22
   L-Cysteine + O-Phospho-L-homoserine → L-Cystathionine + Phosphate  (chloroplast)
   Genes: CRv4_Au5.s60.g12367.t1

10. DNA (cytosine-5-)-methyltransferase (DMT), EC 2.1.1.37
   S-Adenosyl-L-methionine + DNA cytosine → S-Adenosyl-L-homocysteine + DNA 5-methylcytosine + H+  (nucleus)
   Genes: CRv4_Au5.s10.g868.t1 or CRv4_Au5.s12.g2771.t1

11. S-adenosylmethioninamine:putrescine 3-aminopropyltransferase, mitochondria (APAPTm), EC 2.5.1.16
   S-Adenosylmethioninamine + Putrescine → 5-Methylthioadenosine + H+ + Spermidine  (mitochondria)
   Genes: CRv4_Au5.s12.g4232.t1

12. acireductone dioxygenase (ACDO), EC 1.13.11.54
   1,2-Dihydroxy-5-(methylthio)pent-1-en-3-one + O2 → 2-Keto-4-methylthiobutyric acid + Formate + H+  (cytosol)
   Genes: CRv4_Au5.s12.g3921.t1

13. methionine-oxoglutarate transaminase (MOTA)
   2-Keto-4-methylthiobutyric acid + L-Glutamate → 2-Oxoglutarate + L-Methionine  (cytosol)

14. methionine adenosyltransferase (MAT)
   ATP + H2O + L-Methionine → S-Adenosyl-L-methionine + Phosphate + Diphosphate  (cytosol)
   Genes: CRv4_Au5.s6.g12399.t1

15. 1-aminocyclopropane-1-carboxylate synthase (ACPCS), EC 4.4.1.14
   S-Adenosyl-L-methionine → 1-Aminocyclopropane-1-carboxylate + 5-Methylthioadenosine + H+  (cytosol)
   Genes: CRv4_Au5.s6.g13524.t1

16. S-methyl-5'-thioadenosine phosphorylase (M5TAP)
   5-Methylthioadenosine + Phosphate → 5-Methylthio-5-deoxy-D-ribose 1-phosphate + Adenine  (cytosol)
   Genes: CRv4_Au5.s8.g14731.t1

17. S-methyl-5-thioribose-1-phosphate isomerase (M5TRPI)
   5-Methylthio-5-deoxy-D-ribose 1-phosphate → 5-Methylthio-5-deoxy-D-ribulose 1-phosphate  (cytosol)
   Genes: CRv4_Au5.s1.g2380.t1 or CRv4_Au5.s16.g6522.t1

18. S-Methyl-5-thio-D-ribulose-1-phosphate hydro-lyase (M5TRPH)
   5-Methylthio-5-deoxy-D-ribulose 1-phosphate ⇌ 2,3-diketo-5-methylthio-1-phosphopentane + H2O  (cytosol)

19. acireductone synthase (ACRS), EC 3.1.3.77, 5.3.2.5
   2,3-diketo-5-methylthio-1-phosphopentane → 2-Hydroxy-3-keto-5-methylthiopentenyl-1-phosphate + H+  (cytosol)

20. acireductone synthase, phosphate forming (ACRSP)
   2-Hydroxy-3-keto-5-methylthiopentenyl-1-phosphate + H2O → 1,2-Dihydroxy-5-(methylthio)pent-1-en-3-one + Phosphate  (cytosol)

21. acireductone dioxygenase, CO forming (ACDO(co))
   1,2-Dihydroxy-5-(methylthio)pent-1-en-3-one + O2 → 3-(Methylthio)propionic acid + Carbon monoxide + Formate + H+  (cytosol)
   Genes: CRv4_Au5.s12.g3921.t1

22. methylthioadenosine nucleosidase - adenosylhomocysteine nucleosidase (MTAN), EC 3.2.2.16, 3.2.2.9
   5-Methylthioadenosine + H2O → 5-Methylthio-D-ribose + Adenine  (cytosol)
   Genes: CRv4_Au5.s3.g10405.t1

23. S-methyl-5-thioribose kinase (M5TRK)
   5-Methylthio-D-ribose + ATP → 5-Methylthio-5-deoxy-D-ribose 1-phosphate + ADP + H+  (cytosol)
   Genes: CRv4_Au5.s16.g6522.t1

24. S-adenosyl-L-methionine carboxy-lyase (AMCL)
   S-Adenosyl-L-methionine + H+ → S-Adenosylmethioninamine + CO2  (cytosol)
   Genes: CRv4_Au5.s3.g11259.t1

25. S-adenosylmethioninamine:putrescine 3-aminopropyltransferase (APAPT)
   S-Adenosylmethioninamine + Putrescine → 5-Methylthioadenosine + H+ + Spermidine  (cytosol)
   Genes: CRv4_Au5.s12.g4232.t1

26. methionine---tRNA ligase (METTL)
   ATP + L-Methionine + tRNA(Met) → AMP + L-Methionyl-tRNA (Met) + Diphosphate  (cytosol)
   Genes: CRv4_Au5.s12.g2822.t1 or CRv4_Au5.s2.g8562.t1

27. methionyl-tRNA formyltransferase (METTF)
   10-Formyltetrahydrofolate + L-Methionyl-tRNA (Met) → N-Formylmethionyl-tRNA + H+ + 5,6,7,8-Tetrahydrofolate  (cytosol)
   Genes: CRv4_Au5.s12.g4273.t1

Genes: CRv4_Au5.s12.g3921.t1, CRv4_Au5.s6.g13524.t1, CRv4_Au5.s3.g11226.t1, CRv4_Au5.s60.g12367.t1, CRv4_Au5.s10.g563.t1, CRv4_Au5.s14.g5492.t1, CRv4_Au5.s5.g12205.t1, CRv4_Au5.s5.g12205.t2, CRv4_Au5.s23.g9860.t1, CRv4_Au5.s16.g6444.t1, CRv4_Au5.s10.g868.t1, CRv4_Au5.s12.g2771.t1, CRv4_Au5.s8.g14731.t1, CRv4_Au5.s16.g6522.t1, CRv4_Au5.s1.g2380.t1, CRv4_Au5.s6.g12399.t1, CRv4_Au5.s12.g4273.t1, CRv4_Au5.s12.g2822.t1, CRv4_Au5.s2.g8562.t1, CRv4_Au5.s3.g10761.t1, CRv4_Au5.s3.g11259.t1, CRv4_Au5.s12.g4232.t1, CRv4_Au5.s3.g10405.t1